Participants:
- 2,5-didehydro-D-gluconate: CHEBI:11449; formula C6H7O7, charge -1; SMILES O=C([O-])C(=O)[C@@H](O)[C@H](O)C(=O)CO
- NADH [NADH(2−)]: CHEBI:57945; formula C21H27N7O14P2, charge -2; SMILES NC(=O)C1=CN([C@@H]2O[C@H](COP(=O)([O-])OP(=O)([O-])OC[C@H]3O[C@@H](n4cnc5c(N)ncnc54)[C@H](O)[C@@H]3O)[C@@H](O)[C@H]2O)C=CC1
- H(+) [hydron]: CHEBI:15378; formula H, charge 1; SMILES [H+]
- 5-dehydro-D-gluconate: CHEBI:58143; formula C6H9O7, charge -1; SMILES O=C(CO)[C@@H](O)[C@H](O)[C@@H](O)C(=O)[O-]
- NAD(+) [NAD(1−)]: CHEBI:57540; formula C21H26N7O14P2, charge -1; SMILES NC(=O)c1ccc[n+]([C@@H]2O[C@H](COP(=O)([O-])OP(=O)([O-])OC[C@H]3O[C@@H](n4cnc5c(N)ncnc54)[C@H](O)[C@@H]3O)[C@@H](O)[C@H]2O)c1
Reaction SMILES (left to right): O=C([O-])C(=O)[C@@H](O)[C@H](O)C(=O)CO.NC(=O)C1=CN([C@@H]2O[C@H](COP(=O)([O-])OP(=O)([O-])OC[C@H]3O[C@@H](N4C=NC5=C4N=CN=C5N)[C@H](O)[C@@H]3O)[C@@H](O)[C@H]2O)C=CC1.[H+]>>O=C(CO)[C@@H](O)[C@H](O)[C@@H](O)C(=O)[O-].NC(=O)C1=CC=C[N+]([C@@H]2O[C@H](COP(=O)([O-])OP(=O)([O-])OC[C@H]3O[C@@H](N4C=NC5=C4N=CN=C5N)[C@H](O)[C@@H]3O)[C@@H](O)[C@H]2O)=C1
Status: approved, chemically balanced.

Literature: PMID:9811658

These participants make up RHEA:30103: 2,5-didehydro-D-gluconate + NADH + H(+) = 5-dehydro-D-gluconate + NAD(+)
